U 0126 (part 1 of 3)
Mus musculus, Comparative Toxicogenomics Database, MeSH C113580

U 0126 results in decreased expression of mRNA:
- Cdh2, Fn1, Snai1, Snai2, Vim, Zeb2 (PMID 30723155)
- Mmp13, Mmp14, Mmp2, Mmp9 (PMID 19393235)
- Cdk5r1 (PMID 21736731)
- Dkk1 (PMID 17320366)
- Tnf (PMID 24525298)

U 0126 results in decreased activity of protein:
- Mmp13, Mmp2, Mmp9 (PMID 19393235)
- Mapk1, Mapk3 (PMID 11683414)
- Map2k1 (PMID 18417718)
- Mmp14 (PMID 22326785)

U 0126 results in increased expression of protein:
- Ldlr, Pcsk9 (PMID 22593575)
- Cyp1a1 (PMID 18078826)
- Mitf (PMID 26051519)
- Star (PMID 19282384)

U 0126 results in decreased phosphorylation of protein:
- Mapk1, Mapk3, Pla2g4a (PMID 17369491)
- Stk11 (PMID 32976922)

U 0126 results in increased expression of mRNA:
- Cdh1 (PMID 30723155)
- Cyp1a1 (PMID 18078826)
- Cyp7a1 (PMID 22593575)

U 0126 results in decreased expression of protein:
- Lgals3 (PMID 38754639)
- Mmp14 (PMID 19393235)

U 0126 results in decreased susceptibility to protein:
- Igf1 (PMID 24782617)

Interactions in context:
- U 0126 inhibits the reaction [Oleanolic Acid results in decreased expression of ABCB11 mRNA] (PMID 36846903)
- U 0126 inhibits the reaction [Oleanolic Acid results in decreased expression of ABCC2 mRNA] (PMID 36846903)
- U 0126 inhibits the reaction [Tetrachlorodibenzodioxin promotes the reaction [AHR protein modified form binds to ARNT protein modified form]] (PMID 20450880)
- U 0126 inhibits the reaction [Tetrachlorodibenzodioxin results in increased activity of AHR protein] (PMID 12213569)
- U 0126 inhibits the reaction [Tetrachlorodibenzodioxin results in increased activity of [AHR protein modified form co-treated with ARNT protein modified form]] (PMID 20450880)
- U 0126 inhibits the reaction [lactacystin results in increased localization of AIFM1 protein] (PMID 21683092)
- U 0126 promotes the reaction [etoxazole results in increased phosphorylation of AKT1 protein] (PMID 33618463)
- U 0126 inhibits the reaction [Lipopolysaccharides results in increased degradation of APPL1 protein] (PMID 25780039)
- U 0126 inhibits the reaction [Poly I-C results in increased degradation of APPL1 protein] (PMID 25780039)
- U 0126 inhibits the reaction [[ferrous chloride results in increased abundance of Iron] which results in increased expression of AQP4 protein] (PMID 30914277)
- U 0126 inhibits the reaction [RELN protein results in increased phosphorylation of ARC mRNA] (PMID 24876378)
- U 0126 inhibits the reaction [[manganese chloride results in increased abundance of Manganese] which results in decreased expression of ATP6V1H mRNA] (PMID 31690173)
- U 0126 inhibits the reaction [Cadmium results in decreased activity of BACH1 protein] (PMID 14504288)
- U 0126 inhibits the reaction [Cadmium Chloride affects the localization of BACH2 protein] (PMID 14504288)
- U 0126 inhibits the reaction [bisphenol A results in increased expression of BAX protein] (PMID 22269103)
- U 0126 inhibits the reaction [[Oxygen deficiency co-treated with Glucose deficiency] results in increased expression of BAX protein] (PMID 24682241)
- U 0126 inhibits the reaction [bisphenol A results in decreased expression of BCL2 protein] (PMID 22269103)
- U 0126 inhibits the reaction [[Oxygen deficiency co-treated with Glucose deficiency] results in decreased expression of BCL2 protein] (PMID 24682241)
- U 0126 promotes the reaction [Asbestos, Serpentine results in decreased expression of BCL2L11 protein] (PMID 19116364)
- [Tretinoin co-treated with U 0126] results in increased cleavage of CASP3 protein (PMID 17026715)
- U 0126 inhibits the reaction [Cadmium Chloride results in increased cleavage of CASP3 protein] (PMID 31676320)
- U 0126 inhibits the reaction [[Nitroprusside results in increased abundance of Nitric Oxide] which results in increased activity of CASP3 protein] (PMID 22878015)
- U 0126 inhibits the reaction [nonylphenol results in increased cleavage of CASP3 protein] (PMID 23677851)
- U 0126 inhibits the reaction [[Oxygen deficiency co-treated with Glucose deficiency] results in increased cleavage of CASP3 protein] (PMID 24682241)
- [2-(4-morpholinyl)-8-phenyl-4H-1-benzopyran-4-one co-treated with U 0126] inhibits the reaction [lead acetate results in increased secretion of CCL2 protein] (PMID 24530660)
- U 0126 inhibits the reaction [Cocaine results in increased expression of CCL2 protein] (PMID 20354174)
- U 0126 inhibits the reaction [lead acetate results in increased secretion of CCL2 protein] (PMID 24530660)
- U 0126 inhibits the reaction [tetrachlorodian results in increased expression of CCND1 mRNA] (PMID 37992829)
- U 0126 inhibits the reaction [Triiodothyronine results in increased expression of CCND1 mRNA] (PMID 28315333)
- [MK 2206 co-treated with U 0126] results in increased expression of CDH1 mRNA (PMID 30723155)
- [U 0126 co-treated with Resveratrol] results in decreased expression of CDK5R1 mRNA (PMID 21736731)
- U 0126 inhibits the reaction [Hydrogen Peroxide results in increased expression of CEBPB mRNA] (PMID 21220312)
- U 0126 inhibits the reaction [LHB protein results in increased abundance of CEBPB mRNA] (PMID 21220312)
- U 0126 inhibits the reaction [CGB3 protein results in increased secretion of Testosterone] (PMID 26377646)
- U 0126 inhibits the reaction [Zinc results in increased expression of CLU protein] (PMID 19288494)
- U 0126 inhibits the reaction [Ascorbic Acid results in increased expression of COL10A1 mRNA] (PMID 20530736)
- [N-(2-(4-bromocinnamylamino)ethyl)-5-isoquinolinesulfonamide co-treated with U 0126] inhibits the reaction [Isoproterenol results in decreased expression of COL2A1 mRNA] (PMID 21177286)
- [N-(2-(4-bromocinnamylamino)ethyl)-5-isoquinolinesulfonamide co-treated with U 0126] inhibits the reaction [Isoproterenol results in decreased expression of COL2A1 protein] (PMID 21177286)
- U 0126 inhibits the reaction [Isoproterenol results in decreased expression of COL2A1 mRNA] (PMID 21177286)
- U 0126 inhibits the reaction [Isoproterenol results in decreased expression of COL2A1 protein] (PMID 21177286)
- U 0126 inhibits the reaction [Asbestos, Crocidolite results in increased phosphorylation of CREB1 protein] (PMID 17322281)
- U 0126 inhibits the reaction [cobaltous chloride results in increased expression of CTF1 protein] (PMID 16507596)
- U 0126 inhibits the reaction [Vitamin K 3 results in increased expression of CTF1 protein] (PMID 16507596)
- U 0126 inhibits the reaction [Progesterone promotes the reaction [Halothane results in increased expression of CXCL1 mRNA]] (PMID 22157104)
- U 0126 inhibits the reaction [Progesterone results in increased expression of CXCL1 mRNA] (PMID 22157104)
- [2-(4-morpholinyl)-8-phenyl-4H-1-benzopyran-4-one co-treated with U 0126] inhibits the reaction [lead acetate results in increased secretion of CXCL15 protein] (PMID 24530660)
- U 0126 inhibits the reaction [[Progesterone co-treated with Halothane] results in increased expression of CXCL2 mRNA] (PMID 22157104)
- U 0126 inhibits the reaction [CPG-oligonucleotide results in increased expression of CXCL8] (PMID 22595112)
- U 0126 inhibits the reaction [Copper inhibits the reaction [Tetrachlorodibenzodioxin results in increased expression of CYP1A1 protein]] (PMID 18078826)
- U 0126 inhibits the reaction [Lead inhibits the reaction [Tetrachlorodibenzodioxin results in increased expression of CYP1A1 protein]] (PMID 18078826)
- U 0126 inhibits the reaction [Mercury inhibits the reaction [Tetrachlorodibenzodioxin results in increased expression of CYP1A1 protein]] (PMID 18078826)
- U 0126 inhibits the reaction [Tetrachlorodibenzodioxin results in increased expression of CYP1A1 mRNA] (PMID 18078826)
- U 0126 inhibits the reaction [Tetrachlorodibenzodioxin results in increased expression of CYP1A1 protein] (PMID 12213569)
- U 0126 promotes the reaction [Copper results in increased expression of CYP1A1 mRNA] (PMID 18078826)
- U 0126 promotes the reaction [Lead results in increased expression of CYP1A1 mRNA] (PMID 18078826)
- U 0126 promotes the reaction [Mercury results in increased expression of CYP1A1 mRNA] (PMID 18078826)
- U 0126 promotes the reaction [Tetrachlorodibenzodioxin results in increased expression of CYP1A1 protein] (PMID 18078826)
- Pioglitazone promotes the reaction [U 0126 results in increased expression of CYP7A1 mRNA] (PMID 22593575)
- U 0126 promotes the reaction [Pioglitazone results in increased expression of CYP7A1 mRNA] (PMID 22593575)
- U 0126 inhibits the reaction [Cadmium Chloride results in increased phosphorylation of DNM1L protein] (PMID 31676320)
- U 0126 inhibits the reaction [Hydrogen Peroxide results in increased expression of DUSP1 mRNA] (PMID 11689710)
- U 0126 inhibits the reaction [EGF protein promotes the reaction [Tetrachlorodibenzodioxin inhibits the reaction [[Dexamethasone co-treated with 1-Methyl-3-isobutylxanthine] results in increased expression of PPARG protein]]] (PMID 16971554)
- U 0126 inhibits the reaction [EGF protein results in increased activity of MAPK1 protein] (PMID 10998351)
- U 0126 inhibits the reaction [EGF protein results in increased activity of RPS6KA1 protein] (PMID 10998351)
- U 0126 inhibits the reaction [EGF protein results in increased phosphorylation of MAPK7 protein] (PMID 14737115)
- U 0126 inhibits the reaction [bisphenol A results in increased expression of EGR1 protein] (PMID 25461906)
- U 0126 inhibits the reaction [Chenodeoxycholic Acid results in increased expression of EGR1 mRNA] (PMID 19931294)
- U 0126 inhibits the reaction [Chenodeoxycholic Acid results in increased expression of EGR1 protein] (PMID 19931294)
- U 0126 inhibits the reaction [Deoxycholic Acid results in increased expression of EGR1 mRNA] (PMID 19931294)
- U 0126 inhibits the reaction [Deoxycholic Acid results in increased expression of EGR1 protein] (PMID 19931294)
- U 0126 inhibits the reaction [Estradiol results in increased expression of EGR1 protein] (PMID 25461906)
- U 0126 inhibits the reaction [Lipopolysaccharides results in increased expression of EGR1 protein] (PMID 22046279)
- [U 0126 results in decreased activity of MAP2K1 protein] inhibits the reaction [[PDGFA protein binds to PDGFB protein] which results in increased expression of EGR1 protein] (PMID 11511524)
- [SB 203580 co-treated with U 0126] inhibits the reaction [Lipopolysaccharides results in increased phosphorylation of EIF4E protein] (PMID 16431125)
- U 0126 inhibits the reaction [tetrachlorodian results in increased expression of ELK1 mRNA] (PMID 37992829)
- U 0126 inhibits the reaction [[ENPP2 protein co-treated with Capsaicin] results in increased abundance of lysophosphatidic acid] (PMID 19014389)
- U 0126 inhibits the reaction [tetrachlorodian results in increased expression of FKBP1A mRNA] (PMID 37992829)
- [MK 2206 co-treated with U 0126] results in decreased expression of FN1 mRNA (PMID 30723155)
- [N-(2-(4-bromocinnamylamino)ethyl)-5-isoquinolinesulfonamide co-treated with U 0126] inhibits the reaction [Isoproterenol results in increased expression of FOS mRNA] (PMID 21177286)
- U 0126 inhibits the reaction [Fluoxetine results in increased expression of FOS mRNA] (PMID 18758753)
- U 0126 inhibits the reaction [Fluoxetine results in increased expression of FOS protein] (PMID 18758753)
- U 0126 inhibits the reaction [icariin results in increased expression of FOS protein] (PMID 18423597)
- U 0126 inhibits the reaction [Isoproterenol results in increased expression of FOS mRNA] (PMID 21177286)
- U 0126 inhibits the reaction [palytoxin results in increased expression of FOS mRNA] (PMID 19716839)
- U 0126 inhibits the reaction [Phenylephrine results in increased expression of FOS mRNA] (PMID 12729908)
- U 0126 inhibits the reaction [Sodium Fluoride results in increased expression of and results in increased activity of FOS protein] (PMID 26862884)
- U 0126 inhibits the reaction [tetrachlorodian results in increased expression of FOS mRNA] (PMID 37992829)
- U 0126 inhibits the reaction [Tetradecanoylphorbol Acetate results in increased expression of FOS mRNA] (PMID 19945525)
- U 0126 inhibits the reaction [Fluoxetine results in increased expression of FOSB mRNA] (PMID 18758753)
- U 0126 inhibits the reaction [Fluoxetine results in increased expression of FOSB protein] (PMID 18758753)
- [N-(2-(4-bromocinnamylamino)ethyl)-5-isoquinolinesulfonamide co-treated with U 0126] inhibits the reaction [Isoproterenol results in increased expression of FOSL1 mRNA] (PMID 21177286)
- U 0126 inhibits the reaction [Isoproterenol results in increased expression of FOSL1 mRNA] (PMID 21177286)
- [N-(2-(4-bromocinnamylamino)ethyl)-5-isoquinolinesulfonamide co-treated with U 0126] inhibits the reaction [Isoproterenol results in increased expression of FOSL2 mRNA] (PMID 21177286)
- U 0126 inhibits the reaction [Isoproterenol results in increased expression of FOSL2 mRNA] (PMID 21177286)
- U 0126 inhibits the reaction [tetrachlorodian results in increased expression of FOXO1 mRNA] (PMID 37992829)
- U 0126 inhibits the reaction [tetrachlorodian results in increased expression of FSHR mRNA] (PMID 37992829)
- U 0126 inhibits the reaction [nectandrin-B results in increased expression of GCLC mRNA] (PMID 27511913)
- U 0126 inhibits the reaction [nectandrin-B results in increased expression of GCLC protein] (PMID 27511913)
- U 0126 inhibits the reaction [Tretinoin results in decreased expression of GDNF protein] (PMID 17026715)
- U 0126 inhibits the reaction [tetrachlorodian results in decreased expression of GNRH1 mRNA] (PMID 37992829)
- U 0126 inhibits the reaction [TNF results in increased activity of GRIN1 protein] (PMID 20383154)
- U 0126 inhibits the reaction [GSTA4 gene mutant form results in increased susceptibility to 1,1,4-tris(acetyloxy)-2-nonene] (PMID 24353929)
- U 0126 inhibits the reaction [Hydrogen Peroxide results in increased expression of HAS2 mRNA] (PMID 21220312)
- U 0126 inhibits the reaction [LHB protein results in increased abundance of HAS2 mRNA] (PMID 21220312)
- U 0126 inhibits the reaction [HBEGF protein results in increased phosphorylation of MAPK1 protein] (PMID 15952178)
- U 0126 inhibits the reaction [HBEGF protein results in increased phosphorylation of MAPK3 protein] (PMID 15952178)
- U 0126 inhibits the reaction [Paraquat results in increased expression of HK1 protein] (PMID 38763349)
- U 0126 inhibits the reaction [Silicon Dioxide results in increased expression of HMGB1 protein] (PMID 27616297)
- U 0126 inhibits the reaction [Copper results in increased expression of HMOX1 mRNA] (PMID 18078826)
- U 0126 inhibits the reaction [farrerol results in increased expression of HMOX1 protein] (PMID 26111761)
- U 0126 inhibits the reaction [Lead results in increased expression of HMOX1 mRNA] (PMID 18078826)
- U 0126 inhibits the reaction [Quercetin results in increased expression of HMOX1 protein] (PMID 16171798, 26505893)
- U 0126 promotes the reaction [Mercury results in increased expression of HMOX1 mRNA] (PMID 18078826)
- [U 0126 co-treated with Halothane] results in increased expression of ICAM1 mRNA (PMID 22157104)
- U 0126 inhibits the reaction [[Progesterone co-treated with Halothane] results in increased expression of ICAM1 mRNA] (PMID 22157104)
- U 0126 inhibits the reaction [IFNG protein results in increased abundance of Nitric Oxide] (PMID 20424383)
- U 0126 inhibits the reaction [2,3-bis(palmitoyloxy)-2-propyl-1-palmitoylcysteine results in increased expression of IL10 mRNA] (PMID 17458858)
- U 0126 inhibits the reaction [Zymosan results in increased expression of IL10 mRNA] (PMID 17458858)
- U 0126 inhibits the reaction [Zymosan results in increased expression of IL10 protein] (PMID 17458858)
- U 0126 promotes the reaction [loxoribine results in increased expression of IL12A protein] (PMID 15777634)
- U 0126 promotes the reaction [loxoribine results in increased expression of [IL12A protein binds to IL12B protein]] (PMID 15777634)
- U 0126 promotes the reaction [Lipopolysaccharides results in increased secretion of IL12B protein] (PMID 15778123)
- TLR2 protein affects the reaction [U 0126 inhibits the reaction [[Ovalbumin co-treated with aluminum sulfate] results in increased secretion of IL13 protein]] (PMID 38754639)
- U 0126 inhibits the reaction [[Ovalbumin co-treated with aluminum sulfate] results in increased secretion of IL13 protein] (PMID 38754639)
- U 0126 inhibits the reaction [IL1B protein results in increased expression of MMP1 mRNA] (PMID 30098273)
- U 0126 inhibits the reaction [Particulate Matter results in increased expression of IL1B mRNA] (PMID 27393915)
- U 0126 inhibits the reaction [2,3-bis(palmitoyloxy)-2-propyl-1-palmitoylcysteine results in increased expression of IL2 mRNA] (PMID 17458858)
- U 0126 inhibits the reaction [Zymosan results in increased expression of IL2 mRNA] (PMID 17458858)
- U 0126 inhibits the reaction [Zymosan results in increased expression of IL2 protein] (PMID 17458858)
- TLR2 protein affects the reaction [U 0126 inhibits the reaction [[Ovalbumin co-treated with aluminum sulfate] results in increased secretion of IL4 protein]] (PMID 38754639)
- U 0126 inhibits the reaction [[Ovalbumin co-treated with aluminum sulfate] results in increased secretion of IL4 protein] (PMID 38754639)
- TLR2 protein affects the reaction [U 0126 inhibits the reaction [[Ovalbumin co-treated with aluminum sulfate] results in increased secretion of IL5 protein]] (PMID 38754639)
- U 0126 inhibits the reaction [[Ovalbumin co-treated with aluminum sulfate] results in increased secretion of IL5 protein] (PMID 38754639)
- U 0126 inhibits the reaction [IL6 protein results in increased expression of MMP9 mRNA] (PMID 24285838)
- U 0126 inhibits the reaction [IL6 protein results in increased phosphorylation of MAPK1 protein] (PMID 24285838)
- U 0126 inhibits the reaction [IL6 protein results in increased phosphorylation of MAPK3 protein] (PMID 24285838)
- U 0126 inhibits the reaction [lead acetate results in increased secretion of IL6 protein] (PMID 24530660)
- U 0126 inhibits the reaction [Lipopolysaccharides results in increased secretion of IL6 protein] (PMID 1970628)
- U 0126 inhibits the reaction [Paraquat results in increased expression of IL6 protein] (PMID 38763349)
- U 0126 inhibits the reaction [Tetrachlorodibenzodioxin results in decreased expression of INSR protein] (PMID 20181658)
- U 0126 inhibits the reaction [Tetrachlorodibenzodioxin results in decreased expression of IRS1 protein] (PMID 20181658)
- [N-(2-(4-bromocinnamylamino)ethyl)-5-isoquinolinesulfonamide co-treated with U 0126] inhibits the reaction [Isoproterenol results in increased expression of JUN mRNA] (PMID 21177286)
- U 0126 inhibits the reaction [icariin results in increased expression of JUN protein] (PMID 18423597)
- [N-(2-(4-bromocinnamylamino)ethyl)-5-isoquinolinesulfonamide co-treated with U 0126] inhibits the reaction [Isoproterenol results in increased expression of JUNB mRNA] (PMID 21177286)
- U 0126 inhibits the reaction [Isoproterenol results in increased expression of JUNB mRNA] (PMID 21177286)
- U 0126 inhibits the reaction [[manganese chloride results in increased abundance of Manganese] which results in decreased expression of LAMP1 mRNA] (PMID 31690173)
- U 0126 inhibits the reaction [[manganese chloride results in increased abundance of Manganese] which results in decreased expression of LAMP1 protein] (PMID 31690173)
- [Pioglitazone co-treated with U 0126] affects the localization of LDLR protein (PMID 22593575)
- TLR2 protein affects the reaction [U 0126 inhibits the reaction [[Ovalbumin co-treated with aluminum sulfate] results in increased expression of LGALS3 protein]] (PMID 38754639)
- U 0126 inhibits the reaction [[Ovalbumin co-treated with aluminum sulfate] results in increased expression of LGALS3 protein] (PMID 38754639)
- U 0126 inhibits the reaction [LHB protein results in increased abundance of PGR mRNA] (PMID 21220312)
- U 0126 inhibits the reaction [LHB protein results in increased abundance of PTGS2 mRNA] (PMID 21220312)
- U 0126 inhibits the reaction [LHB protein results in increased abundance of TNFAIP6 mRNA] (PMID 21220312)
- U 0126 inhibits the reaction [tetrachlorodian results in increased expression of LHR mRNA] (PMID 37992829)
